Protein: Runx2 (runt related transcription factor 2)
Species: Mus musculus
Database: PhosphoSitePlus regulatory sites
Protein type: DNA-binding; Transcription factor
UniProt: Q08775-5

Modified sites with a known effect (10):
- S107 phosphorylation: PSTSRRFsPPSSSLQ | function: protein stabilization; molecular association, regulation | process: transcription, induced | protein binding: USP24 (induced); SRC-3 (induced); p300 (induced) | other binding: DNA (induced) | PMID 37415159
- S125 phosphorylation: AELVRTDsPNFLCSV | domain Runt | function: activity, inhibited | process: transcription, inhibited | PMID 23918955
- K202 ubiquitylation: VGRSGRGkSFTLTIT | domain Runt | process: cell differentiation, induced; transcription, induced | PMID 28500134
- K225 ubiquitylation: ATYHRAIkVTVDGPR | domain Runt | process: cell differentiation, induced; transcription, induced | PMID 28500134
- K240 ubiquitylation: EPRRHRQkLDDSKPS | process: cell differentiation, induced; transcription, induced | PMID 28500134
- S301 phosphorylation: DPRQAQSsPPWSYDQ | function: activity, induced; acetylation; intracellular localization | process: carcinogenesis, induced; cell differentiation, induced; cell motility, induced; chromatin organization, altered; transcription, induced | PMID 20484411; 22337141; 25867060; 26206105; 27341689
- S319 phosphorylation: SYLSQMTsPSIHSTT | function: activity, induced; acetylation; intracellular localization | process: carcinogenesis, induced; cell differentiation, induced; cell motility, induced; chromatin organization, altered; transcription, induced | PMID 20484411; 22072425; 22337141; 25867060; 26206105; 27341689
- S326 phosphorylation: KLDDSKPsLFSDRLS | function: activity, induced | process: transcription, induced | PMID 16421932
- T326 phosphorylation: SPSIHSTtPLSSTRG | function: activity, induced | process: transcription, induced | PMID 20484411
- S380 phosphorylation: DPRQAQSsPPWSYDQ | function: protein stabilization; acetylation | process: transcription, altered | note: stimulates AML3 acetylation | PMID 20007706
